MNXR177429: RXN-9162.c

Reaction: dalcochinin (MNXM11299) + aldehydo-D-glucose (MNXM1364062) = dalcochinin-8'-O-beta-glucoside (MNXM8515) + H2O (WATER)
Mass and charge balanced.
Compounds:
- dalcochinin (MNXM11299; metacycM:CPD-9711), C23H24O7, charge 0, SMILES C=C(CO)[C@H]1CC2=C(C=CC3=C2O[C@@H]2COC4=C(C=C(OC)C(OC)=C4)[C@@H]2[C@H]3O)O1
- aldehydo-D-glucose (MNXM1364062; chebi:42758), C6H12O6, charge 0, SMILES O=C[C@H](O)[C@@H](O)[C@H](O)[C@H](O)CO
- dalcochinin-8'-O-beta-glucoside (MNXM8515; metacycM:CPD-9677), C29H34O12, charge 0, SMILES C=C(CO[C@@H]1O[C@H](CO)[C@@H](O)[C@H](O)[C@H]1O)[C@H]1CC2=C3OC4COC5=CC(OC)=C(OC)C=C5C4[C@@H](O)C3=CC=C2O1
- H2O (WATER; mnx:WATER), H2O, charge 0, SMILES [H]O[H]
EC numbers: 3.2.1.-

The same reaction in each source database:
- ModelSEED rxn25406 (RXN-9162.c): H2O + dalcochinin glucoside = 12-dihydroamorphigenin + D-Glucose
